Relations of Homo sapiens LGALS13 in HumanCyc, through Pathway Commons
The pairs below are inferred automatically from reactions and complexes. Any citations are for those, not for the pair itself.

LGALS13 catalyses a step that follows the step catalysed by LCAT; OC90; PLA2G10; PLA2G12A; PLA2G1B [PMID 6352085]; PLA2G2A [PMID 9272153, 9417066, 9430701]; PLA2G2D; PLA2G2E; PLA2G2F; PLA2G3; PLA2G4A [PMID 2002059]; PLA2G4B; PLA2G4C; PLA2G4D; PLA2G4E; PLA2G4F; PLA2G5; PLA2G6; PLAAT3 [PMID 22825852]; PLB1; PNPLA8.
LGALS13 controls consumption of 1-O-acyl-sn-glycero-3-phosphocholine(1+).
LGALS13 controls production of carboxylic acid anion; choline alfoscerate [PMID 9430701].